ABC transporter periplasmic-binding protein ytfQ (ytfQ, b4227, UniProt P39325)

Organism: Escherichia coli K-12 MG1655
Location: Periplasm
General function: Carbohydrate transport and metabolism
Specific function: Specific function unknown

Metabolites:
Adenosine triphosphate; ADP; Alpha-D-Galactose; beta-D-Galactose; D-Galactose; Hydrogen ion; Phosphate; Ribose; Water

References:
PMID 9278503, PMID 7610040, PMID 16738553, PMID 9298646